Role and mechanism of Grx1 and Grx2 in protection against PCO formation
Oxidative Stress, Glutaredoxins, and Their Therapeutic Potential in Posterior Capsular Opacification. Chenshuang Li, et al. Antioxidants (Basel). 2024 Oct;13(10). PMC11504336, F3

Role and mechanism of Grx1 and Grx2 in protection against PCO formation. Reduced Grx1, present in PCO formation and LECs under oxidative stress, promotes EMT of LECs and aggravates PCO by upregulating glutathionylation at cysteine 249 of CK1α. This upregulation blocks degradation of β-catenin, enhances the nuclear translocation of β-catenin, and activates the Wnt/β-catenin signalling pathway. Additionally, increased ILK, induced by Grx2 deficiency, phosphorylates AKT and GSK-3β, thereby further blocking degradation of β-catenin, enhancing the nuclear translocation of β-catenin, and activating the Wnt/β-catenin signalling pathway, which promotes PCO formation and EMT in LECs

Possible Homo sapiens genes, matched automatically to the figure's text: MROS, LRP5, LRP6, ILK, APC, CTNNB1, CDH1, CDH2, ZEB1
